Shikimate kinase (gene AROK, UniProt Q1J634, HMDBP12980); also called SK

Organism: Streptococcus pyogenes MGAS10750
EC: 2.7.1.71
Specific function: Catalyzes the specific phosphorylation of the 3-hydroxyl group of shikimic acid using ATP as a cosubstrate.
Domains: SKI (PF01202)

Associated metabolites:
D-Erythrose

Pathways:
Biosynthesis of amino acids (map01230); Biosynthesis of secondary metabolites (map01110); chorismate biosynthesis; Phenylalanine, tyrosine and tryptophan biosynthesis (map00400)

Gene Ontology:
Biological process: cellular amino acid biosynthetic process; aromatic amino acid family biosynthetic process; chorismate biosynthetic process
Cellular component: cytoplasm
Molecular function: magnesium ion binding; ATP binding; shikimate kinase activity

References:
PMID 16636287